MetaCyc pathway: artemisinin biosynthesis

13 reactions in ModelSEED biochemistry, ordered through shared intermediates.

1. rxn07446 | 2-trans,6-trans-farnesyl-diphosphate diphosphate-lyase (amorpha-4,11-diene-forming) | Farnesyldiphosphate => PPi + Amorpha-4,11-diene | EC 4.2.3.24
2. rxn24580 | amorpha-4,11-diene 12 monooxygenase | NADPH + O2 + H+ + Amorpha-4,11-diene => H2O + NADP + artemisinic alcohol | EC 1.14.13.-, 1.14.13.158
3. rxn24581 | artemisinic alcohol monooxygenase | NADPH + O2 + H+ + artemisinic alcohol => 2 H2O + NADP + artemisinic aldehyde | EC 1.14.13.-
4. rxn22772 | RXN-12314.c | NADPH + O2 + artemisinic aldehyde => H2O + NADP + artemisinate | EC 1.14.13.-
5. rxn43683 | unnamed reaction | artemisinate <=> Artemisinin
6. rxn24583 | artemisinic aldehyde delta11(13) reductase | NADPH + H+ + artemisinic aldehyde => NADP + (11R)-dihydroartemisinic aldehyde | EC 1.3.1.-, 1.3.1.92; dG'0 -15.4 +/- 0.4 kcal/mol (eQuilibrator)
7. rxn24584 | RXN-8055.c | H2O + NADP + (11R)-dihydroartemisinic aldehyde => NADPH + 2 H+ + dihydroarteannuic acid | EC 1.2.1.-; dG'0 -8.6 +/- 0.4 kcal/mol (eQuilibrator)
8. rxn24585 | RXN-8056.c | O2 + dihydroarteannuic acid => dihydroartemisinic acid hydroperoxide
9. rxn24586 | RXN-8058.c | O2 + H+ + dihydroartemisinic acid hydroperoxide <=> H2O + Artemisinin
10. rxn40588 | amorpha-4,11-diene 12 monooxygenase | O2 + Amorpha-4,11-diene + Reduced flavin <=> H2O + H+ + Flavin + artemisinic alcohol
11. rxn46437 | unnamed reaction | O2 + Reduced flavin + artemisinic alcohol <=> 2 H2O + H+ + Flavin + artemisinic aldehyde
12. rxn42243 | unnamed reaction | O2 + Reduced flavin + artemisinic aldehyde <=> H2O + 2 H+ + Flavin + artemisinate
13. rxn44752 | unnamed reaction | O2 + Reduced flavin + (11R)-dihydroartemisinic aldehyde <=> H2O + 2 H+ + Flavin + dihydroarteannuic acid

Classes: Sesquiterpene Lactone Biosynthesis; Sesquiterpenoid Biosynthesis; Terpenoid Biosynthesis; Secondary Metabolite Biosynthesis